One subsystem of Human-GEM, a genome-scale metabolic model of Homo sapiens: 14 reactions.

1. Cofactors and vitamins pool for MAR00021
   biotin [cytosol] + CoA [cytosol] + cobamide-coenzyme [mitochondria] + cytochrome-C [mitochondria] + FADH2 [cytosol] + L-carnitine [cytosol] + lipoic acid [cytosol] + NADH [cytosol] + NADPH [cytosol] + riboflavin [cytosol] + tetrahydrobiopterin [cytosol] + THF [cytosol] + ubiquinol [mitochondria] → cofactors and vitamins [cytosol]

2. biomass reaction (HMR composition)
   alanine [cytosol] + arginine [cytosol] + asparagine [cytosol] + aspartate [cytosol] + cholesterol [cytosol] + cholesterol-ester pool [endoplasmic reticulum] + CL pool [cytosol] + cofactors and vitamins [cytosol] + cysteine [cytosol] + DNA [nucleus] + DNA-5-methylcytosine [nucleus] + glutamate [cytosol] + glutamine [cytosol] + glycine [cytosol] + histidine [cytosol] + isoleucine [cytosol] + leucine [cytosol] + lipid droplet [cytosol] + lysine [cytosol] + methionine [cytosol] + phenylalanine [cytosol] + phosphatidate-LD-TAG pool [cytosol] + PI pool [cytosol] + proline [cytosol] + RNA [cytosol] + serine [cytosol] + SM pool [cytosol] + threonine [cytosol] + tryptophan [cytosol] + tyrosine [cytosol] + valine [cytosol] + glycogen [cytosol] → biomass [cytosol] Closed in the default model.

3. HMR Biomass Renal Cancer Reaction, EC 2.5.1.18
   0.0031466 1,2-diacylglycerol-LD-TAG pool [cytosol] + 0.0012642 2-lysolecithin pool [cytosol] + 0.11871 alanine [cytosol] + 0.0009274 arginine [cytosol] + 0.012056 asparagine [cytosol] + 0.69277 aspartate [cytosol] + 0.0082708 cholesterol [cytosol] + 0.0065713 cholesterol-ester pool [endoplasmic reticulum] + 0.00057356 CL pool [cytosol] + 0.001 cofactors and vitamins [cytosol] + 0.0012056 cysteine [cytosol] + 0.007581 DNA [nucleus] + 0.16786 glutamate [cytosol] + 0.19104 glutamine [cytosol] + 0.13911 glycine [cytosol] + 0.028749 histidine [cytosol] + 0.0037096 isoleucine [cytosol] + 0.011129 leucine [cytosol] + 0.009274 lysine [cytosol] + 0.0018548 methionine [cytosol] + 0.017171 PC-LD pool [cytosol] + 0.020051 PE-LD pool [cytosol] + 0.0037096 phenylalanine [cytosol] + 0.016414 phosphatidate-LD-TAG pool [cytosol] + 0.0030972 PI pool [cytosol] + 0.017992 proline [cytosol] + 0.005891 PS-LD pool [cytosol] + 0.0308145 RNA [cytosol] + 0.037096 serine [cytosol] + 0.0024143 SM pool [cytosol] + 0.027482 TAG-LD pool [cytosol] + 0.020403 threonine [cytosol] + 0.0009274 tryptophan [cytosol] + 0.0055644 tyrosine [cytosol] + 0.012056 valine [cytosol] + 0.26551 glycogen [cytosol] + 0.0038601 1-acylglycerol-3P pool [cytosol] → biomass [cytosol] Closed in the default model.

4. xenobiotics pool formation
   (1R)-hydroxy-(2R)-glutathionyl-1,2-dihydronaphthalene [cytosol] + (1S)-hydroxy-(2S)-glutathionyl-1,2-dihydronaphthalene [cytosol] + 1,2-dihydroxy-3,4-epoxy-1,2,3,4-tetrahydronaphthalene [cytosol] + 1,2-naphthoquinone [cytosol] + 1,4-naphthoquinone [cytosol] + 1-naphthylamine [cytosol] + 1-nitro-5,6-dihydroxy-dihydronaphthalene [cytosol] + 1-nitro-5-glutathionyl-6-hydroxy-5,6-dihydronaphthalene [cytosol] + 1-nitro-5-hydroxy-6-glutathionyl-5,6-dihydronaphthalene [cytosol] + 1-nitro-7-glutathionyl-8-hydroxy-7,8-dihydronaphthalene [cytosol] + 1-nitro-7-hydroxy-8-glutathionyl-7,8-dihydronaphthalene [cytosol] + 2,2-dichloro-1,1-ethanediol [cytosol] + 2,3-dihydro-2-S-glutathionyl-3-hydroxy bromobenzene [cytosol] + 2-bromophenol [cytosol] + 3,4-dihydro-3-hydroxy-4-S-glutathionyl bromobenzene [cytosol] + 3-succinoylpyridine [cytosol] + 4-(methylnitrosamino)-1-(1-oxido-3-pyridinyl)-1-butanone [cytosol] + 4-(methylnitrosamino)-1-(3-pyridyl)-1-butanol glucuronide [cytosol] + 4-(methylnitrosamino)-1-(3-pyridyl-N-oxide)-1-butanol [cytosol] + 4,5-dihydro-4-hydroxy-5-S-glutathionyl-benzo[a]pyrene [cytosol] + 4-bromo-3,5-cyclohexadiene-1,2-dione [cytosol] + 6-[2,3-dihydroxy-1-(hydroxymethyl)propyl]-1,2-dihydro-7-hydroxy-9-methoxy-cyclopenta[c][1]benzopyran-3,4-dione [cytosol] + 7,8-dihydro-7-hydroxy-8-S-glutathionyl-benzo[a]pyrene [cytosol] + 7-hydroxymethyl-12-methylbenz[a]anthracene sulfate [cytosol] + 9-hydroxybenzo[a]pyrene-4,5-oxide [cytosol] + aflatoxin B1-endo-8,9-epoxide [cytosol] + aflatoxin B1-exo-8,9-epoxide-GSH [cytosol] + aflatoxin M1-8,9-epoxide [cytosol] + aflatoxin Q1 [cytosol] + benzo[a]pyrene-7,8-dihydrodiol-9,10-oxide [cytosol] + dichloroacetate [cytosol] + gamma-hydroxy-3-pyridinebutanoate [cytosol] + 2 bromide [cytosol] + nitrogen [cytosol] + NNAL-N-glucuronide [cytosol] + N-nitrosomethanamine [cytosol] + S-(1,2-dichlorovinyl)glutathione [cytosol] + S-(2,2-dichloro-1-hydroxy)ethyl glutathione [cytosol] + S-(2-hydroxyethyl)glutathione [cytosol] + trans-5,6-dihydro-5,6-dihydroxy-7,12-dimethylbenz[a]anthracene [cytosol] + trichloroethanol glucuronide [cytosol] + (1aalpha,2beta,3alpha,11calpha)-1a,2,3,11c-tetrahydro-6,11-dimethylbenzo[6,7]phenanthro[3,4-b]oxirene-2,3-diol [cytosol] → xenobiotics [extracellular]

5. arachidonate derivatives pool formation
   (11R)-HPETE [cytosol] + (13E)-11alpha-hydroxy-9,15-dioxoprost-13-enoate [cytosol] + (13E)-tetranor-16-carboxy-LTE4 [peroxisome] + (18R)-HEPE [cytosol] + 10,11-dihydro-12R-hydroxy-LTC4 [cytosol] + 10,11-dihydro-12R-hydroxy-LTC4 [mitochondria] + 10,11-dihydro-12R-hydroxy-LTC4 [peroxisome] + 20-HETE [cytosol] + 20-HETE [endoplasmic reticulum] + 10-hydroxy-octadec-(12Z)-enoate-9-beta-D-glucuronide [cytosol] + 10-hydroxy-octadec-(12Z)-enoate-9-beta-D-glucuronide [endoplasmic reticulum] + 11,12,15-THETA [cytosol] + 11,12-DHET [cytosol] + 11,12-dihydroxy-(5E,7E,9E,14Z)-eicosatetraenoate [cytosol] + 11,14,15-THETA [cytosol] + 11,15-cyclo-8,12,14-trihydroxy-(5Z,9E)-eicosadienoic acid [cytosol] + 11beta-hydroxyandrost-4-ene-3,17-dione [cytosol] + 11beta-hydroxyandrost-4-ene-3,17-dione [mitochondria] + 11beta-hydroxyandrost-4-ene-3,17-dione [endoplasmic reticulum] + 11-dehydro-thromboxane B2 [cytosol] + 11-HETE [cytosol] + 11-HpODE [cytosol] + 11-trans-LTE4 [cytosol] + 12(R)-HPETE [cytosol] + 12(S)-HHT [cytosol] + 12,20-diHETE [cytosol] + 12,20-diHETE [endoplasmic reticulum] + 12,20-dioxo-LTB4 [cytosol] + 12-epi-LTB4 [cytosol] + 12-hetre [cytosol] + 12-hydroperoxyeicosatetraenoate-glyceryl-ester [cytosol] + 12-hydroxy-13-O-D-glucuronoside-octadec-(9Z)-enoate [cytosol] + 12-hydroxy-13-O-D-glucuronoside-octadec-(9Z)-enoate [endoplasmic reticulum] + 12-hydroxy-arachidonate [endoplasmic reticulum] + 12-O-D-glucuronoside-13-hydroxyoctadec-(9Z)-enoate [cytosol] + 12-O-D-glucuronoside-13-hydroxyoctadec-(9Z)-enoate [endoplasmic reticulum] + 12-oxo-10,11-dihydro-20-COOH-LTB4 [cytosol] + 12-oxo-10,11-dihydro-20-COOH-LTB4 [endoplasmic reticulum] + 12-oxo-c-LTB3 [endoplasmic reticulum] + 12-oxoETE [cytosol] + 13(S)-HODE [cytosol] + 13,14-dihydro-15-keto-PGD2 [cytosol] + 13,14-dihydro-lipoxin A4 [cytosol] + 13-cis-retinoyl-beta-D-glucuronide [endoplasmic reticulum] + 13-HETE [cytosol] + 14,15-DHET [cytosol] + 14,15-EET [endoplasmic reticulum] + 15(S)-HEPE [cytosol] + 15(S)-HETrE [cytosol] + 15-deoxy-delta-12,14-PGJ2 [cytosol] + 15-deoxy-delta-12,14-PGD2 [cytosol] + 15-epi-lipoxin A4 [cytosol] + 15-epi-lipoxin A4 [endoplasmic reticulum] + 15-epi-lipoxin A4 [peroxisome] + 15-epi-lipoxin A5 [cytosol] + 15-epi-lipoxin A5 [endoplasmic reticulum] + 15-epi-lipoxin A5 [peroxisome] + 15-epi-lipoxin B4 [cytosol] + 15-epi-lipoxin B4 [endoplasmic reticulum] + 15-epi-lipoxin B4 [peroxisome] + 15-epi-lipoxin B5 [cytosol] + 15-epi-lipoxin B5 [endoplasmic reticulum] + 15-epi-lipoxin B5 [peroxisome] + 15-oxo-prostaglandin E2-glyceryl ester [cytosol] + 16(R)-HETE [cytosol] + 16,18-oxo-18-CoA-dinor-LTE4 [peroxisome] + 17-HETE [cytosol] + 18-COOH-LTB4 [mitochondria] + 18-COOH-LTE4 [peroxisome] + 18-HETE [cytosol] + 18-hydroxy-arachidonate [endoplasmic reticulum] + 19(S)-HETE [cytosol] + 20-hydroxy-5S-HETE [cytosol] + 20-hydroxy-LTB5 [cytosol] + 20-hydroxy-LTB5 [endoplasmic reticulum] + 20-OH-hepoxilin A3 [cytosol] + 20-OH-hepoxilin A3 [endoplasmic reticulum] + 20-trihydroxy-LTB4 [cytosol] + 3(S),10(R)-OH-octadeca-6-trans-4,12-cis-trienoate [mitochondria] + 3(S),10(R)-OH-octadeca-6-trans-4,12-cis-trienoate [peroxisome] + 5(S),6(S)-epoxy-15(R)-HEPE [nucleus] + 5(S)-HEPE [peroxisome] + 5(S)-HpEPE [nucleus] + 5,12,18R-TriHEPE [cytosol] + 5,12,20-TriHETE [cytosol] + 5,12-dihydroxy-(6E)-LTB5 [cytosol] + 5,15-DiHETE [cytosol] + 5,6-DHET [cytosol] + 5,6-EET [endoplasmic reticulum] + 5,6-epoxy-(8Z)-tetradecenoic acid [cytosol] + 5-oxo-12(R)-hydroxy-eicosa-(8E,10E,14Z)-trienoyl-CoA [cytosol] + 5-oxo-12(R)-hydroxy-eicosa-(8E,10E,14Z)-trienoyl-CoA [endoplasmic reticulum] + 5-oxo-12(S)-hydroxy-eicosa-(8E,10E,14Z)-trienoyl-CoA [cytosol] + 5-oxo-12(S)-hydroxy-eicosa-(8E,10E,14Z)-trienoyl-CoA [endoplasmic reticulum] + 6,7-dihydro-12-epi-LTB4 [cytosol] + 6,7-dihydro-12-epi-LTB4 [mitochondria] + 6,7-dihydro-12-epi-LTB4 [peroxisome] + 6,7-dihydro-LTB4 [cytosol] + 6,7-dihydro-LTB4 [mitochondria] + 6,7-dihydro-LTB4 [endoplasmic reticulum] + 6,7-dihydro-LTB4 [peroxisome] + 6-oxo-prostaglandin E1 [cytosol] + 6-oxo-prostaglandin F1alpha [endoplasmic reticulum] + 6-trans-12-epi-LTB4 [cytosol] + 6-trans-12-epi-LTB4 [mitochondria] + 6-trans-12-epi-LTB4 [peroxisome] + 6-trans-LTB4 [cytosol] + 6-trans-LTB4 [mitochondria] + 6-trans-LTB4 [peroxisome] + 7-HETE [cytosol] + 8(S)-HETE [cytosol] + 8,9-DHET [cytosol] + 8,9-EET [endoplasmic reticulum] + 8,9-epoxy-(5Z)-tetradecenoic acid [cytosol] + 8-HETE [cytosol] + 9-HETE [cytosol] + 15-keto-prostaglandin F2alpha [cytosol] + hepoxilin A3-c [cytosol] + hepoxilin A3-c [peroxisome] + leukotriene D5 [cytosol] + lipoxin A4 [nucleus] + lipoxin A4 [endoplasmic reticulum] + lipoxin A4 [peroxisome] + lipoxin B4 [endoplasmic reticulum] + lipoxin B4 [peroxisome] + malonic-dialdehyde [cytosol] + N-acetyl-LTE4 [cytosol] + N-acetyl-LTE4 [nucleus] + omega-carboxy-trinor-LTB4 [mitochondria] + omega-carboxy-trinor-LTB4 [peroxisome] + prostaglandin E2 [endoplasmic reticulum] + prostaglandin E3 [nucleus] + prostaglandin H1 [endoplasmic reticulum] + prostaglandin J2 [endoplasmic reticulum] + prostaglandin-PGB2-glyceryl ester [cytosol] + prostaglandin-PGE2-1-glyceryl ester [cytosol] + prostaglandin-PGE2-3-glyceryl ester [cytosol] + S-(11-hydroxy-9-deoxy-delta12-PGD2)-glutathione [cytosol] + S-(11-OH-9-deoxy-delta9,12-PGD2)-glutathione [cytosol] + S-(PGA1)-glutathione [cytosol] + S-(PGA2)-glutathione [cytosol] + S-(PGJ2)-glutathione [cytosol] + trioxilin A3 [cytosol] + trioxilin A3 [endoplasmic reticulum] + trioxilin A3 [peroxisome] + trioxilin B3 [cytosol] → arachidonate derivatives [extracellular]

6. steroids pool formation
   16alpha-hydroxyestrone [cytosol] + 16alpha-hydroxyestrone [endoplasmic reticulum] + 19-hydroxytestosterone [endoplasmic reticulum] + 21-hydroxyallopregnanolone [cytosol] + 27alpha-hydroxy-7-dehydrocholesterol [cytosol] + 2-hydroxy-17beta-estradiol-1-S-glutathione [cytosol] + 2-hydroxy-17beta-estradiol-1-S-glutathione [mitochondria] + 2-hydroxy-17beta-estradiol-1-S-glutathione [endoplasmic reticulum] + 2-hydroxy-17beta-estradiol-1-S-glutathione [peroxisome] + 2-hydroxy-17beta-estradiol-4-S-glutathione [cytosol] + 2-hydroxy-17beta-estradiol-4-S-glutathione [mitochondria] + 2-hydroxy-17beta-estradiol-4-S-glutathione [endoplasmic reticulum] + 2-hydroxy-17beta-estradiol-4-S-glutathione [peroxisome] + 2-hydroxy-3-methoxy-17beta-estradiol [cytosol] + 2-hydroxy-3-methoxyestrone [cytosol] + 2-hydroxyestradiol-17beta [lysosome] + 2-hydroxyestradiol-17beta [endoplasmic reticulum] + 2-hydroxyestrone-1-S-glutathione [cytosol] + 2-hydroxyestrone-1-S-glutathione [mitochondria] + 2-hydroxyestrone-1-S-glutathione [endoplasmic reticulum] + 2-hydroxyestrone-1-S-glutathione [peroxisome] + 2-hydroxyestrone-4-S-glutathione [cytosol] + 2-hydroxyestrone-4-S-glutathione [mitochondria] + 2-hydroxyestrone-4-S-glutathione [endoplasmic reticulum] + 2-hydroxyestrone-4-S-glutathione [peroxisome] + 2-methoxyestradiol-17beta [cytosol] + 2-methoxyestrone [cytosol] + 2-methoxyestrone [endoplasmic reticulum] + 3alpha,7alpha,12alpha,25-tetrahydroxy-5beta-cholestane-24-one [endoplasmic reticulum] + 3-monoiodo-L-thyronine [endoplasmic reticulum] + 3-O-methyldopa [cytosol] + 4-(2-amino-3-hydroxyphenyl)-4-oxobutanoic acid-O-glucoside [cytosol] + 4-(methylnitrosamino)-1-(1-oxido-3-pyridinyl)-1-butanone [cytosol] + 4,6,7-trihydroxy-1,2,3,4-tetrahydroisoquinoline [cytosol] + 4,6-dihydroxyquinoline [cytosol] + 4,8-dihydroxyquinoline [cytosol] + 4-hydroxy-17beta-estradiol-2-S-glutathione [cytosol] + 4-hydroxy-17beta-estradiol-2-S-glutathione [mitochondria] + 4-hydroxy-17beta-estradiol-2-S-glutathione [endoplasmic reticulum] + 4-hydroxy-17beta-estradiol-2-S-glutathione [peroxisome] + 4-hydroxy-2-nonenal [cytosol] + 4-hydroxyestrone-2-S-glutathione [cytosol] + 4-hydroxyestrone-2-S-glutathione [mitochondria] + 4-hydroxyestrone-2-S-glutathione [endoplasmic reticulum] + 4-hydroxyestrone-2-S-glutathione [peroxisome] + 4-methoxy-17beta-estradiol [cytosol] + 4-methoxyestrone [cytosol] + allopregnanolone [cytosol] + estrone-2,3-semiquinone [endoplasmic reticulum] + estrone-3,4-semiquinone [endoplasmic reticulum] + methaneselenol [cytosol] → steroids [extracellular]

7. Generic Human Biomass Reaction
   0.505626 alanine [cytosol] + 0.35926 arginine [cytosol] + 0.279425 asparagine [cytosol] + 0.352607 aspartate [cytosol] + 20.7045 ATP [cytosol] + 0.020401 cholesterol [cytosol] + 0.011658 CL pool [cytosol] + 0.039036 CTP [cytosol] + 0.046571 cysteine [cytosol] + 0.013183 dATP [nucleus] + 0.009442 dCTP [nucleus] + 0.009898 dGTP [nucleus] + 0.013091 dTTP [nucleus] + 0.275194 glucose-6-phosphate [cytosol] + 0.385872 glutamate [cytosol] + 0.325996 glutamine [cytosol] + 0.538891 glycine [cytosol] + 0.036117 GTP [cytosol] + 20.6508 H2O [cytosol] + 0.126406 histidine [cytosol] + 0.286078 isoleucine [cytosol] + 0.545544 leucine [cytosol] + 0.592114 lysine [cytosol] + 0.153018 methionine [cytosol] + 0.154463 PC-LD pool [cytosol] + 0.055374 PE-LD pool [cytosol] + 0.002914 PG-CL pool [cytosol] + 0.259466 phenylalanine [cytosol] + 0.023315 PI pool [cytosol] + 0.412484 proline [cytosol] + 0.005829 PS-LD pool [cytosol] + 0.392525 serine [cytosol] + 0.017486 SM pool [cytosol] + 0.31269 threonine [cytosol] + 0.013306 tryptophan [cytosol] + 0.159671 tyrosine [cytosol] + 0.053446 UTP [cytosol] + 0.352607 valine [cytosol] → 20.6508 ADP [cytosol] + 20.6508 H+ [cytosol] + 20.6508 Pi [cytosol] + biomass [cytosol] Closed in the default model.

8. Biomass maintenance reaction without replication precursors
   0.50563 alanine + 0.35926 arginine + 0.27942 asparagine + 0.35261 aspartate + 20.7045 ATP + 0.020401 cholesterol + 0.011658 CL pool + 0.039036 CTP + 0.046571 cysteine + 0.27519 glucose-6-phosphate + 0.38587 glutamate + 0.326 glutamine + 0.53889 glycine + 0.036117 GTP + 20.6508 H2O + 0.12641 histidine + 0.28608 isoleucine + 0.54554 leucine + 0.59211 lysine + 0.15302 methionine + 0.15446 PC-LD pool + 0.055374 PE-LD pool + 0.002914 PG-CL pool + 0.25947 phenylalanine + 0.023315 PI pool + 0.41248 proline + 0.005829 PS-LD pool + 0.39253 serine + 0.017486 SM pool + 0.31269 threonine + 0.013306 tryptophan + 0.15967 tyrosine + 0.053446 UTP + 0.35261 valine → 20.6508 ADP + 20.6508 H+ + 20.6508 Pi + biomass  (cytosol) Closed in the default model.

9. Biomass maintenance reaction without replication, transcription, and translation precursors
   20.7045 ATP + 0.020401 cholesterol + 0.011658 CL pool + 0.27519 glucose-6-phosphate + 20.6508 H2O + 0.15446 PC-LD pool + 0.055374 PE-LD pool + 0.002914 PG-CL pool + 0.023315 PI pool + 0.005829 PS-LD pool + 0.017486 SM pool → 20.6508 ADP + 20.6508 H+ + 20.6508 Pi + biomass  (cytosol) Closed in the default model.

10. Protein pool for biomass reaction
   0.0721 glycyl-tRNA(gly) + 0.0801 L-alanyl-tRNA(ala) + 0.0512 L-arginyl-tRNA(arg) + 0.0375 L-asparaginyl-tRNA(asn) + 0.0556 L-aspartyl-tRNA(asp) + 0.0183 L-cysteinyl-tRNA(cys) + 0.0428 L-glutaminyl-tRNA(gln) + 0.0783 L-glutamyl-tRNA(glu) + 0.0228 L-histidyl-tRNA(his) + 0.0442 L-isoleucyl-tRNA(ile) + 0.0911 L-leucyl-tRNA(leu) + 0.0719 L-lysyl-tRNA(lys) + 0.0222 L-methionyl-tRNA(met) + 0.0368 L-phenylalanyl-tRNA(phe) + 0.051 L-prolyl-tRNA(pro) + 0.0661 L-seryl-tRNA(ser) + 0.0535 L-threonyl-tRNA(thr) + 0.0098 L-tryptophanyl-tRNA(trp) + 0.0281 L-tyrosyl-tRNA(tyr) + 0.0667 L-valyl-tRNA(val) → 0.0801 tRNA(ala) + 0.0512 tRNA(arg) + 0.0375 tRNA(asn) + 0.0556 tRNA(asp) + 0.0183 tRNA(cys) + 0.0428 tRNA(gln) + 0.0783 tRNA(glu) + 0.0721 tRNA(gly) + 0.0228 tRNA(his) + 0.0442 tRNA(ile) + 0.0911 tRNA(leu) + 0.0719 tRNA(lys) + 0.0222 tRNA(met) + 0.0368 tRNA(phe) + 0.051 tRNA(pro) + 0.0661 tRNA(ser) + 0.0535 tRNA(thr) + 0.0098 tRNA(trp) + 0.0281 tRNA(tyr) + 0.0667 tRNA(val) + protein pool biomass  (cytosol)

11. Generic human cell biomass reaction
   45 ATP [cytosol] + 0.0267 DNA [nucleus] + 45 H2O [cytosol] + 0.1124 RNA [cytosol] + 0.4062 glycogen [cytosol] + 0.0012 cofactor pool biomass [cytosol] + 5.3375 protein pool biomass [cytosol] + 0.2212 lipid pool biomass [cytosol] + 0.4835 metabolite pool biomass [cytosol] → 45 ADP [cytosol] + 45 H+ [cytosol] + 45 Pi [cytosol] + biomass [cytosol]

12. Lipid pool for biomass reaction
   0.1155 cholesterol + 0.0115 cholesterol-ester pool + 0.0205 CL pool + 0.5029 PC-LD pool + 0.1905 PE-LD pool + 0.0096 PG-CL pool + 0.0692 PI pool + 0.019 PS-LD pool + 0.0613 SM pool → lipid pool biomass  (cytosol)

13. Small metabolite pool for biomass reaction
   0.0043 (S)-dihydroorotate + 0.0014 2,3-bisphospho-D-glycerate + 0.0022 3-phospho-D-glycerate + 0.0025 3-phosphoserine + 0.0002 acetyl-CoA + 0.0033 ADP + 0.0046 AKG + 0.0404 alanine + 0.0002 AMP + 0.0015 arginine + 0.0012 asparagine + 0.0865 aspartate + 0.0271 ATP + 0.0034 citrate + 0.0234 CoA + 0.0052 CTP + 0.0005 cysteine + 0.0001 dAMP + 0.0002 dCMP + 0.0094 DHAP + 0.0088 fructose-1,6-bisphosphate + 0.0006 fructose-6-phosphate + 0.0028 fumarate + 0.0008 D-glyceraldehyde 3-phosphate + 0.0002 GDP + 0.0039 glucose-6-phosphate + 0.3694 glutamate + 0.0998 glutamine + 0.0215 glycine + 0.0001 GMP + 0.0179 GSH + 0.0001 GSSG + 0.0039 GTP + 0.0024 histidine + 0.0002 isocitrate + 0.0102 isoleucine + 0.0102 leucine + 0.0029 lysine + 0.0081 malate + 0.0037 methionine + 0.0029 NAD+ + 0.0004 NADH + 0.0002 NADP+ + 0.0004 NADPH + 0.0049 phenylalanine + 0.0102 phenylpyruvate + 0.0071 proline + 0.034 pyruvate + 0.0002 ribose-5-phosphate + 0.0282 serine + 0.0388 threonine + 0.001 tryptophan + 0.0054 tyrosine + 0.0008 UDP + 0.0088 UDP-glucose + 0.0006 UDP-glucuronate + 0.052 UDP-N-acetylglucosamine + 0.0102 UTP + 0.0088 valine → metabolite pool biomass  (cytosol)

14. Cofactors and vitamins pool for biomass reaction
   0.0345 11-cis-retinol [cytosol] + 0.0172 18-hydroxy-all-trans-retinoate [cytosol] + 0.0172 18-hydroxy-all-trans-retinoate [endoplasmic reticulum] + 0.0345 24-oxo-1alpha,23,25-trihydroxyvitamin D3 [mitochondria] + 0.0345 25-hydroxyvitamin D3-26,23-lactone [mitochondria] + 0.0345 3-carboxy-alpha-chromanol [cytosol] + 0.0172 4-hydroxyvitamin A1 [cytosol] + 0.0172 4-hydroxyvitamin A1 [endoplasmic reticulum] + 0.0172 4-OH-13-cis-retinal [cytosol] + 0.0172 4-OH-13-cis-retinal [endoplasmic reticulum] + 0.0172 4-OH-retinal [cytosol] + 0.0172 4-OH-retinal [endoplasmic reticulum] + 0.0345 4-oxo-13-cis-retinoate [endoplasmic reticulum] + 0.0172 4-oxo-9-cis-retinal [cytosol] + 0.0172 4-oxo-9-cis-retinal [endoplasmic reticulum] + 0.0172 4-oxo-9-cis-retinoyl-beta-glucuronide [cytosol] + 0.0172 4-oxo-9-cis-retinoyl-beta-glucuronide [endoplasmic reticulum] + 0.0172 4-oxo-all-trans-retinoate [cytosol] + 0.0172 4-oxo-all-trans-retinoate [endoplasmic reticulum] + 0.0345 4-oxoretinol [cytosol] + 0.0345 5,8-epoxy-13-cis-retinoate [cytosol] + 0.0345 9-cis-retinol [cytosol] + 0.0345 biotin [cytosol] + 0.0345 cobamide-coenzyme [mitochondria] + 0.0345 FADH2 [cytosol] + 0.0345 gamma-CEHC-glucuronide [cytosol] + 0.0345 heme [mitochondria] + 0.0345 L-carnitine [cytosol] + 0.0345 lipoic acid [cytosol] + 0.0345 N-retinylidene-N-retinylethanolamine [cytosol] + 0.0345 pyridoxal-phosphate [cytosol] + 0.0345 riboflavin [cytosol] + 0.0345 tetrahydrobiopterin [cytosol] + 0.0345 THF [cytosol] + 0.0345 thiamin-PP [cytosol] + 0.0345 ubiquinol [mitochondria] → cofactor pool biomass [cytosol]

Subsystem: Artificial reactions